5,6-dihydroxy-3-methyl-2-oxo-1,2,5,6-tetrahydroquinoline dehydrogenase
Rhea reaction RHEA:24556

Enzyme classification: EC 1.3.1.65, 5,6-dihydroxy-3-methyl-2-oxo-1,2,5,6-tetrahydroquinoline dehydrogenase
Equation: 5,6-dihydroxy-3-methyl-5,6-dihydroquinolin-2(1H)-one + NAD(+) = 5,6-dihydroxy-3-methyl-2-oxo-1,2-dihydroquinoline + NADH + H(+)
Participants:
- 5,6-dihydroxy-3-methyl-5,6-dihydroquinolin-2(1H)-one: CHEBI:17143; formula C10H11NO3, charge 0; SMILES Cc1cc2c([nH]c1=O)C=CC(O)C2O
- NAD(+) [NAD(1−)]: CHEBI:57540; formula C21H26N7O14P2, charge -1; SMILES NC(=O)c1ccc[n+]([C@@H]2O[C@H](COP(=O)([O-])OP(=O)([O-])OC[C@H]3O[C@@H](n4cnc5c(N)ncnc54)[C@H](O)[C@@H]3O)[C@@H](O)[C@H]2O)c1
- 5,6-dihydroxy-3-methyl-2-oxo-1,2-dihydroquinoline [5,6-dihydroxy-3-methylquinolin-2(1H)-one]: CHEBI:16937; formula C10H9NO3, charge 0; SMILES Cc1cc2c(O)c(O)ccc2[nH]c1=O
- NADH [NADH(2−)]: CHEBI:57945; formula C21H27N7O14P2, charge -2; SMILES NC(=O)C1=CN([C@@H]2O[C@H](COP(=O)([O-])OP(=O)([O-])OC[C@H]3O[C@@H](n4cnc5c(N)ncnc54)[C@H](O)[C@@H]3O)[C@@H](O)[C@H]2O)C=CC1
- H(+) [hydron]: CHEBI:15378; formula H, charge 1; SMILES [H+]
Reaction SMILES (left to right): CC1=CC2=C(/C=C\C(O)C2O)NC1=O.NC(=O)C1=CC=C[N+]([C@@H]2O[C@H](COP(=O)([O-])OP(=O)([O-])OC[C@H]3O[C@@H](N4C=NC5=C4N=CN=C5N)[C@H](O)[C@@H]3O)[C@@H](O)[C@H]2O)=C1>>CC1=CC2=C(C=CC(O)=C2O)NC1=O.NC(=O)C1=CN([C@@H]2O[C@H](COP(=O)([O-])OP(=O)([O-])OC[C@H]3O[C@@H](N4C=NC5=C4N=CN=C5N)[C@H](O)[C@@H]3O)[C@@H](O)[C@H]2O)C=CC1.[H+]
Status: approved, chemically balanced.
Gene Ontology function: GO:0018518 5,6-dihydroxy-3-methyl-2-oxo-1,2,5,6-tetrahydroquinoline dehydrogenase activity
Cross-references: MetaCyc RXN-643; KEGG R05312

Literature: PMID:8489738
